Automatic matches of the figure's words to Homo sapiens gene names (unchecked): CD28, APC, IFNG, MTOR, FAS, AN, LDHA, SCAI

Caption: The mechanism of TER on CD8+ T-cells and glycolysis in CRC. TER played an important role in regulating the cellular metabolism and the expression of PD-L1 in CD8+ T-cells and tumor cells. TER showed a dual regulatory effect on expression of PKM2 and PD-L1 in CD8+ T-cells as well as tumor cells in CT26 mouse model. TER regulated CD28, TIM3, and LAG3 expression in CD8+ T-cells in the tumor microenvironment. TER treatment prevented CD8+ T-cell dysfunction by targeting PD-L1/mTORC1 and PKM2 mediated glycolytic pathway, providing new insight for colon cancer immunotherapy.
Paper: The Anti-Tumor Effect and Mechanism of Triterpenoids in Rhus chinensis Mill. on Reversing Effector CD8+ T-cells Dysfunction by Targeting Glycolysis Pathways in Colorectal Cancer. Gang Wang, et al. Integr Cancer Ther. 2021;20:15347354211017219. PMC8145606, F11
Pathway figure: Anti-Tumor Effect and Mechanism of Triterpenoids in Rhus chinensis Mill. on Reversing Effector CD8+ T-cells Dysfunction by Targeting Glycolysis Pathways in Colorectal Cancer
